GEMIN5: pathway-derived functional interactions
Reactome functional interaction network. Organism: Homo sapiens.

GEMIN5 is acted on by [activation] AAAS, NDC1, NUP107, NUP133, NUP153, NUP155, NUP160, NUP188, NUP205, NUP210, NUP214, NUP35, NUP37, NUP42, NUP43, NUP50, NUP54, NUP58, NUP62, NUP85, NUP88, NUP93, NUP98, POM121, POM121C, RAE1, RANBP2, SEC13, SEH1L, TPR.
GEMIN5 is acted on by [catalysis] CLNS1A, PRMT5, TGS1, WDR77.
GEMIN5 is functionally linked, without direction, to [same complex, shared input] SNRPB, SNRPD1, SNRPD2, SNRPD3, SNRPE, SNRPF, SNRPG, SNUPN.
GEMIN5 is functionally linked, without direction, to [same complex] DDX20, GEMIN2, GEMIN4, GEMIN6, GEMIN7, GEMIN8, SMN1.